Sap18 (MGI:MGI:1277978)
Organism: Mus musculus
Type: Gene Ontology causal activity model

Annotated activities:
- Sap18 acts causally upstream of or within regulation of DNA-templated transcription [PMID 9511770]
Other statements:
- Sap18 (part of histone deacetylase complex) [PMID 9511770]
- Sap18 (part of transcription regulator complex) [PMID 9511770]